Pathway: glycolysis
Organism: Glaucoma chattoni (Ciliate)

Class: Carbohydrate degradation

Sub-pathway: pyruvate from D-glyceraldehyde 3-phosphate
Step 2 of 5: Phosphoglycerate kinase, gene PGK, UniProt O00852, EC 2.7.2.3
  (2R)-3-phosphoglycerate + ATP = (2R)-3-phospho-glyceroyl phosphate + ADP [RHEA:14801]
  Cofactors: Mg(2+)
